7,8-didehydro-3-methylprostreptovaricin (cpd48307) in ModelSEED biochemistry

formula C36H46NO10, charge -1, mass 653.768; SMILES CC1=C2NC(=O)/C(C)=C/C=C\[C@@H](C)[C@H](O)[C@@H](C)[C@@H](O)[C@@H](C)[C@H](O)[C@H](C)[C@H](O)[C@H](C)/C=C(/C)C(=O)c3c([O-])c(C)c(O)c(c3C1=O)C2=O; InChIKey FZPBPHJIHDRREL-WWQJHQNJSA-M

MetaCyc CPD-21882

Formed in:
- Acceptor + 3-methylprostreptovaricin <=> Donor-H2 + 7,8-didehydro-3-methylprostreptovaricin (rxn58959)
Consumed in:
- 7,8-didehydro-3-methylprostreptovaricin => streptovaricin C (rxn59415)